Organism: Homo sapiens
Source: CollecTRI2
Regulator class: DNA-binding transcription factor
Content: signed links from curated resources and from text mining of abstracts (ExTRI2); counts in brackets are statements of an increase or a decrease

Activated targets (9):
- CCND1 (cyclin D1): ExTRI2 (3 up, 0 down); PMID 26101806
- CXCL2 (C-X-C motif chemokine ligand 2): CytReg (2 up, 0 down); PMID 26322480
- CYP24A1 (cytochrome P450 family 24 subfamily A member 1): ExTRI2; PMID 23426901
- DCTN6 (dynactin subunit 6): ExTRI2; PMID 29754469
- RETN (resistin): ExTRI2; PMID 27498002
- SELE (selectin E): ExTRI2 (3 up, 0 down); PMID 7692236, 8288576
- TAF12 (TATA-box binding protein associated factor 12): TRRUST; PMID 15735663
- TGFB2 (transforming growth factor beta 2): ExTRI2, GEREDB (2 up, 0 down); PMID 11566021, 7786026
- TNF (tumor necrosis factor): CytReg; PMID 26322480

Repressed targets (11):
- CCL3 (C-C motif chemokine ligand 3): CytReg (0 up, 2 down); PMID 26322480
- CDH1 (cadherin 1): ExTRI2; PMID 34850767
- CDH2 (cadherin 2): ExTRI2; PMID 34850767
- CDK2 (cyclin dependent kinase 2): ExTRI2; PMID 29754469
- CDKN2A (cyclin dependent kinase inhibitor 2A): ExTRI2; PMID 31294895
- CHMP2A (charged multivesicular body protein 2A): ExTRI2 (0 up, 2 down); PMID 37870216
- KDM1A (lysine demethylase 1A): ExTRI2; PMID 34850767
- MMP2 (matrix metallopeptidase 2): ExTRI2; PMID 34850767
- MMP9 (matrix metallopeptidase 9): ExTRI2; PMID 34850767
- SERPINE1 (serpin family E member 1): ExTRI2; PMID 34850767
- UCP1 (uncoupling protein 1): ExTRI2; PMID 30826729

Targets with no sign in the literature, given a negative sign by the database's default rules (1):
- ERBB2 (erb-b2 receptor tyrosine kinase 2): TRRUST; PMID 10698518

Regulator: ATF7 (activating transcription factor 7)
